# Mff (mitochondrial fission factor)

Organism: Mus musculus
Source: PhosphoSitePlus regulatory sites

Modified sites with a known effect (2):
- S129 phosphorylation: GRLKRERsMSENAVR | domain Miff | function: molecular association, regulation | process: signaling pathway regulation | protein binding: DRP1 (induced) | PMID 31693892
- S146 phosphorylation: GQLVRNDsIVTPSPP | domain Miff | function: molecular association, regulation | process: carcinogenesis, inhibited; autophagy, induced; cell growth, inhibited; signaling pathway regulation | protein binding: DRP1 (induced) | PMID 31693892; 36481655

Protein type: Membrane protein, integral; Mitochondrial
UniProt: Q6PCP5
